SynGO synapse annotation of Syt6
Organism: Rattus norvegicus
Type: Gene Ontology causal activity model
Rationale: In this study, Wong et al use quantum dot labelled brain-derived neurotrophic factor (BDNF) in order to study its trafficking in hippocampal neuron cultures (see Fig. 1). The authors show that QD-BDNF is preferentially stored at postsynaptic sites in cultured neurons and that in response to synaptic activity and AMPA and NMDA receptor activation, postsynaptic endosomal BDNF can be exocytosed. Furthermore, postsynaptic endosome exocytosis is suggested to take place at syt 6 positive sites and to be impaired by syt 6 knockdown (Fig 4,5 and Fig 8 for a model).. Experimental description: Materials and Methods Vector Construction. Full-length synaptotagmin genes were amplified by PCR from the cDNA of rat embryonic day 19 hippocampi using high-fidelity DNA polymerase (Roche) with various appropriate primer pairs (Table S1) and were cut with appropriate restriction enzymes before being ligated into pUS2-GFP to give pSyt1-GFP, pSyt4-GFP, pSyt6-GFP, pSyt7-GFP, pSyt9-GFP, pSyt11-GFP, pSyt12-GFP, and pSyt17-GFP. Protocols of Chung et al. (1) were used to construct the microRNA mimics. DNA fragments containing sequences of complexin or synaptotagmins were cloned into vectors UI4-puro-SIBR or UI4-GFP-SIBR to produce siCpx, siSyt4, siSyt5, siSyt6, siSyt11, and siSyt12. All constructs were verified by restriction enzyme mapping and sequencing. For BDNF-EGFP experiments, we used a Gal4-UAS bipartite system to drive the expression of BDNF-EGFP, as described previously (2, 3). Cell Culture and Transfection. Low-density cultures of dissociated embryonic hippocampal neurons were prepared as described previously (4).

Annotated activities:
1. activity of Syt6 [RNAi, cell-based assay, genetically encoded fluorescent electrophysiology assay: PMID 26216953]
   part of: postsynaptic dense core vesicle exocytosis (occurs in glutamatergic synapse (part of hippocampal formation)) [PMID 26216953]

Gene products: Syt6